# Hydroprene
KEGG compound C18862

[Properties]
* Formula: C17H30O2
* Exact mass: 266.2246
* Mol weight: 266.42

[Classification]
* Pesticides > Pesticides > Insecticides > Others

[Cross-references]
* CAS: 41096-46-2
* PubChem: 124489534
